Malonyl-CoA biosynthesis in Gemmatimonas aurantiaca (strain DSM 14586 / JCM 11422 / NBRC 100505 / T-27)

Class: Lipid metabolism

Sub-pathway: malonyl-CoA from acetyl-CoA
Step 1 of 1: Acetyl-coenzyme A carboxylase carboxyl transferase subunit alpha, gene accA (GAU_0736), UniProt C1A6B8, EC 2.1.3.15
  N(6)-carboxybiotinyl-L-lysyl-[protein] + acetyl-CoA = N(6)-biotinyl-L-lysyl-[protein] + malonyl-CoA [RHEA:54728]
  Location: Cytoplasm
  Function: Component of the acetyl coenzyme A carboxylase (ACC) complex. First, biotin carboxylase catalyzes the carboxylation of biotin on its carrier protein (BCCP) and then the CO(2) group is transferred by the carboxyltransferase to acetyl-CoA to form malonyl-CoA.
  Evidence for the pathway: by sequence model
